7-methylguanosine nucleotidase
KEGG ortholog K24242
Symbol: NT5C3
EC: 3.1.3.91

## Reactions catalysed
- CMP + H2O <=> Cytidine + Orthophosphate (R00511)

## Pathways
- Pyrimidine metabolism (map00240)
- Metabolic pathways (map01100)
- Nucleotide metabolism (map01232)

## Diseases
- Anemia due to disorders of nucleotide metabolism (H00674)

## Functional classification
- Enzymes > 3. Hydrolases > 3.1  Acting on ester bonds > 3.1.3  Phosphoric-monoester hydrolases > 3.1.3.91  7-methylguanosine nucleotidase

## Genes in model organisms
- Homo sapiens (human): NT5C3B, NT5C3A
- Mus musculus (house mouse): Nt5c3, Nt5c3b
- Drosophila melanogaster (fruit fly): cN-IIIB
- Caenorhabditis elegans (nematode): F25B5.3, Y10G11A.1
- Arabidopsis thaliana (thale cress): AT2G38680
- Rattus norvegicus (rat): Nt5c3a, Nt5c3b
- Danio rerio (zebrafish): nt5c3a
- Oryza sativa japonica (Japanese rice): 4333582

## References
- Buschmann J et al. Identification of Drosophila and human 7-methyl GMP-specific nucleotidases. J Biol Chem 288:2441-51 (2013) doi:10.1074/jbc.M112.426700
- Monecke T et al. Crystal structures of the novel cytosolic 5'-nucleotidase IIIB explain its preference for m7GMP. PLoS One 9:e90915 (2014) doi:10.1371/journal.pone.0090915
